Enzyme: 2-oxoadipate reductase
EC 1.1.1.172
Class: Oxidoreductases > Acting on the CH-OH group of donors > With NAD+ or NADP+ as acceptor
Systematic name: 2-hydroxyadipate:NAD+ 2-oxidoreductase
Also called: 2-ketoadipate reductase; alpha-ketoadipate reductase; 2-ketoadipate reductase

[Reaction]
* 2-hydroxyadipate + NAD+ = 2-oxoadipate + NADH + H+

[Reactions in KEGG]
* 2-Oxoadipate + NADH + H+ <=> 2-Hydroxyadipate + NAD+ (R01932)

[Substrates]
* 2-hydroxyadipate; NAD+

[Products]
* 2-oxoadipate; NADH; H+

[History]
* EC 1.1.1.172 created 1978

[References]
* Suda T et al. Purification and properties of alpha-ketoadipate reductase, a newly discovered enzyme from human placenta. Arch Biochem Biophys 176:610-20 (1976) PMID:185965
